Organism: Homo sapiens

Ligands in cell-cell communication lists:
- FGFRL1 (Fibroblast growth factor receptor-like 1): listed by Cellinker (via LIANA), NicheNet v2

Receptor: PLVAP
Protein name: Plasmalemma vesicle-associated protein